Organism: Mycobacterium tuberculosis (strain ATCC 25618 / H37Rv)

Sub-pathway: L-leucine from 3-methyl-2-oxobutanoate
Step 1 of 4: 2-isopropylmalate synthase, gene leuA (Rv3710), UniProt P9WQB3, EC 2.3.3.13
  3-methyl-2-oxobutanoate + acetyl-CoA + H2O = (2S)-2-isopropylmalate + CoA + H(+) [RHEA:21524] PMID:11914056, PMID:16846242
  Cofactors: Mg(2+)
  Location: Cytoplasm
  Function: Catalyzes the condensation of the acetyl group of acetyl-CoA with 3-methyl-2-oxobutanoate (alpha-ketoisovalerate) to form 3-carboxy-3-hydroxy-4-methylpentanoate (2-isopropylmalate) (PubMed:11914056, PubMed:16846242). Active on small alpha-keto acids such as 3-methyl-2-oxobutanoate, pyruvate, alpha-ketovalerate, and alpha-ketobutyrate; only uses acetyl-CoA (PubMed:16846242). Complements an E.coli deletion (PubMed:22352945).
  Evidence for the pathway: curator inference (PMID:11914056)
Step 2 of 4: 3-isopropylmalate dehydratase large subunit, gene leuC (Rv2988c), UniProt P9WQF5, EC 4.2.1.33
  (2R,3S)-3-isopropylmalate = (2S)-2-isopropylmalate [RHEA:32287]
  Cofactors: [4Fe-4S] cluster
  Evidence for the pathway: by sequence model
Step 2 of 4: 3-isopropylmalate dehydratase small subunit, gene leuD (Rv2987c), UniProt P9WK95, EC 4.2.1.33
  (2R,3S)-3-isopropylmalate = (2S)-2-isopropylmalate [RHEA:32287]
  Function: Catalyzes the isomerization between 2-isopropylmalate and 3-isopropylmalate, via the formation of 2-isopropylmaleate.
Step 3 of 4: 3-isopropylmalate dehydrogenase, gene leuB (Rv2995c), UniProt P9WKK9, EC 1.1.1.85
  (2R,3S)-3-isopropylmalate + NAD(+) = 4-methyl-2-oxopentanoate + CO2 + NADH [RHEA:32271] PMID:9111927
  Cofactors: Mg(2+), Mn(2+)
  Location: Cytoplasm
  Evidence for the pathway: by sequence model
Step 4 of 4: Branched-chain-amino-acid aminotransferase, gene ilvE (Rv2210c), UniProt P9WQ75, EC 2.6.1.42
  L-leucine + 2-oxoglutarate = 4-methyl-2-oxopentanoate + L-glutamate [RHEA:18321]
  L-isoleucine + 2-oxoglutarate = (S)-3-methyl-2-oxopentanoate + L-glutamate [RHEA:24801]
  L-valine + 2-oxoglutarate = 3-methyl-2-oxobutanoate + L-glutamate [RHEA:24813]
  Cofactors: pyridoxal 5'-phosphate
  Regulation: Inhibited by ammonium sulfate at millimolar concentrations and by O-benzylhydroxylamine (Obe).
  Function: Catalyzes the reversible transfers of an amino group from glutamate to the alpha-ketoacid of the respective amino acid in the final step in the biosynthesis of branchedchain amino acids. The amino acids can be ranked in the following order with respect to their efficiency as amino donor: Leu > Ile > Val.

Pathway: L-leucine biosynthesis (amino-acid biosynthesis) in Mycobacterium tuberculosis (strain ATCC 25618 / H37Rv).
